Automatic matches of the figure's words to Homo sapiens gene names (unchecked): TYR, ERBB2, NRG1, EGFR, ERBB4, NRG2, ERBB3, NRG4, NRG3

Caption: ErbB Receptors. There are 4 members of the ErbB receptor family, all of which are transmembrane tyrosine kinase receptors. All except ErbB2 are ligand activated receptors. ErbB receptors signal through canonical pathways including PI3 kinase, phospholipase C, and ras. Erbb4 and its activating ligand neuregulin (NRG) are important regulators of alveolar epithelial type II cell maturation and surfactant production. Erbb4 is unique because can also signal via a pathway that involves two separate cleavage processes and subsequent nuclear localization (see Fig. )
Paper: Neuregulin-ErbB4 signaling in the developing lung alveolus: a brief review. Najla Fiaturi, et al. J Cell Commun Signal. 2014 Jun;8(2):105-111. PMC4063996, F2
Pathway figure: ErbB Receptors
